Possible Homo sapiens genes, matched automatically to the figure's text: NLRC4, NLRP3, AIM2, NLRP1

Caption: Molecular mechanism of pyroptosis. The classical pathway, activated by PAMPs/DAMPs, assembles ASC and pro-caspase-1 into inflammasomes. Active caspase-1 cleaves GSDMD to form membrane pores and triggers IL-18/IL-1β release. The non-classical pathway involves LPS-induced activation of pro-caspase-4/-5/-11, which cleave GSDMD to generate membrane pores, thereby promoting the release of IL-18 and IL-1β
Paper: Pyroptosis in Alzheimer’s Disease: Mechanisms and Therapeutic Potential. Tian Tang, et al. Cell Mol Neurobiol. 2025 Dec;45(NA). PMC12174016, F1
Pathway figure: Molecular mechanism of pyroptosis
